Organism: Staphylococcus aureus (strain Newman)

Sub-pathway: D-alanine from L-alanine
Step 1 of 1: Alanine racemase, gene alr (NWMN_1975), UniProt A6QIR5, EC 5.1.1.1
  L-alanine = D-alanine [RHEA:20249]
  Cofactors: pyridoxal 5'-phosphate
  Evidence for the pathway: by sequence model

Pathway: D-alanine biosynthesis (amino-acid biosynthesis) in Staphylococcus aureus (strain Newman).
